MIBiG BGC0002397: astallatene

Organism: Arabidopsis thaliana (NCBI taxon 3702)
Biosynthetic class: terpene
Locus: CP002686.1, positions 13032306-13049106. Evidence linking the locus to the compound: Heterologous expression
Annotation: completeness unknown, quality questionable.

Compounds
- astallatene

Genes, in cluster order
- AT3G32030 (AEE77679.1; 604 aa, - strand): Terpenoid cyclases/Protein prenyltransferases superfamily protein. predicted role: biosynthetic; domains Terpene_synth, Terpene_synth_C
- AT3G32040 (AEE77681.1; 360 aa, - strand): Terpenoid synthases superfamily protein. predicted role: biosynthetic, additional

References: PMID 28673978, doi:10.1073/pnas.1705567114